Candidate Homo sapiens genes, from OCR of the figure and alias matching: IFNAR1, IFNAR2, TYK2, STAT2, STAT1, JAK1, IRF9

Caption: Type I IFNs can induce expression of genes with ISRE and GAS elements.
Paper: Chemical Reaction Network Theory elucidates sources of multistability in interferon signaling. Irene Otero-Muras, et al. PLoS Comput Biol. 2017 Apr;13(4):e1005454. PMC5400276, F3
Pathway figure: Chemical Reaction Network Theory elucidates sources of multistability in interferon signaling
